Pathway figure: Mutagenic, Genotoxic and Immunomodulatory effects of Hydroxychloroquine and Chloroquine: a review to evaluate its potential to use as a prophylactic drug against COVID-19
Paper: Mutagenic, Genotoxic and Immunomodulatory effects of Hydroxychloroquine and Chloroquine: a review to evaluate its potential to use as a prophylactic drug against COVID-19. Allan Giri, et al. Genes Environ. 2020;42:25. PMC7462746, F4
Candidate Mus musculus genes, from OCR of the figure and alias matching: Nfatc2, C2, Nfatc1

Caption: HCQ interference in the T-cell activation pathway and transcription of CD 154: When T-cell receptor (TCR) is stimulated by antigen via MHC, a series of events leads to the activation of the Phospholipase C, which then generates Inositol triphosphate (IP3). IP3 induces the release of calcium from the endoplasmic reticulum (ER). Calcium acts as a secondary messenger to activate Calcium-release-activated Calcium channel (CRAC) for a steady influx of extracellular calcium. Intracellular calcium binds to calmodulin and activates the phosphatase calcineurin (not shown in the diagram). Calcineurin dephosphorylates and activates transcription factor NFATc2. NFATc2 migrates the nucleus and triggers the transcription of NFATc1. NFATc1 mRNA is exported outside the nucleus where de novo synthesis of transcription factor NFATc1 occurs. NFATc1 then migrates back into the nucleus to triggers the transcription of CD 154. HCQ can potentially interfere with intracellular calcium signaling and prevent dephosphorylation and activation of the transcription factor NFAT. This is one of the mechanisms by which HCQ interfere in T-cell activation and CD 154 transcription
